Ortholog: septin 1
KEGG ortholog K13737
Symbol: SEPT1

Pathways:
* Bacterial invasion of epithelial cells (map05100)

Functional classification:
* KEGG Orthology (KO) > Brite Hierarchies > Protein families: signaling and cellular processes > Cytoskeleton proteins
* Cytoskeleton proteins > Eukaryotic cytoskeleton proteins > Septins > Septins > Group 2

Genes in model organisms:
* Homo sapiens (human): SEPTIN1
* Mus musculus (house mouse): Septin1
* Rattus norvegicus (rat): Septin1

References:
* Mizutani Y et al. Possible role of a septin, SEPT1, in spreading in squamous cell carcinoma DJM-1 cells. Biol Chem 394:281-90 (2013) doi:10.1515/hsz-2012-0258
